RNF41 (ring finger protein 41)
Homo sapiens, UbiBrowser, known E3 ligase substrates

E3 family: RING

Substrates (13):
- ERBB3 (erb-b2 receptor tyrosine kinase 3): Interaction between human parkin and the mammalian RING finger protein homologue Nrdp1/FLRF, a ubiquitin-protein isopeptide ligase that ubiquitinates ErbB3 and ErbB4, was validated by in vitro binding assay, co-immunoprecipitation, and immunofluorescence co-localization; PMID 15632191
- ZNF746 (zinc finger protein 746): PMID 18541373
- IRF3 (interferon regulatory factor 3): PMID 22199232
- ZAP70 (zeta chain of T cell receptor associated protein kinase 70): Publisher Correction: K33-linked polyubiquitination of Zap70 by Nrdp1 controls CD8+ T cell activation; PMID 32034311
- RNF41 (ring finger protein 41): These observations suggest that Nrdp1 self-ubiquitination and stability could play an important role in regulating the activity of this protein; PMID 15314180
- CACYBP (calcyclin binding protein): RNF41 recruited CACYBP by its C-terminal substrate binding domain, subsequently ubiquitinating CACYBP and promoting its degradation in both proteasome- and lysosome-dependent pathways; PMID 31754404
- EPX (eosinophil peroxidase): PMID 22199232
- CEBPB (CCAAT enhancer binding protein beta): PMID 22707723
- TBK1 (TANK binding kinase 1): PMID 19483718
- ERBB4 (erb-b2 receptor tyrosine kinase 4): Interaction between human parkin and the mammalian RING finger protein homologue Nrdp1/FLRF, a ubiquitin-protein isopeptide ligase that ubiquitinates ErbB3 and ErbB4, was validated by in vitro binding assay, co-immunoprecipitation, and immunofluorescence co-localization; PMID 15632191
- MYD88 (MYD88 innate immune signal transduction adaptor): PMID 19483718
- BIRC6 (baculoviral IAP repeat containing 6): PMID 15314180
- PRKN (parkin RBR E3 ubiquitin protein ligase): The E3 ubiquitin ligase Nrdp1 is shown to interact with the N terminal of Parkin (the first 76 amino acids) and catalyze degradation of Parkin via the ubiquitin-proteasome pathway, suggesting that Nrdp1 may be involved in the development of PD via the regulation of Parkin, We believe we are the first to have screened PD patients for mutations in the Nrdp1 gene to determine the association between these variants and PD; PMID 19800834
